alpha-meroacyl-1-mycolate-ppm (cpd16900) in ModelSEED biochemistry

formula C91H174O14P2, charge -2, mass 1552.0

Formed in:
- H+ + alpha-meroacyl-1-mycolate + Polyprenyl-mannose <=> H2O + alpha-meroacyl-1-mycolate-ppm (rxn13520)
Consumed in:
- H+ + Trehalose 6-phosphate + alpha-meroacyl-1-mycolate-ppm <=> alpha1-trehalose-monomyclolate-phosphate + Polyprenyl-mannose (rxn13554)